Organism: Bifidobacterium adolescentis (strain ATCC 15703 / DSM 20083 / NCTC 11814 / E194a)

Member: Pyridoxal 5'-phosphate synthase subunit PdxS, gene pdxS (BAD_1407), UniProt A1A3A5, EC 4.3.3.6
  aldehydo-D-ribose 5-phosphate + D-glyceraldehyde 3-phosphate + L-glutamine = pyridoxal 5'-phosphate + L-glutamate + phosphate + 3 H2O + H(+) [RHEA:31507]
  Evidence for the pathway: by sequence model
Member: Pyridoxal 5'-phosphate synthase subunit PdxT, gene pdxT (BAD_1406), UniProt A1A3A4, EC 4.3.3.6, 3.5.1.2
  aldehydo-D-ribose 5-phosphate + D-glyceraldehyde 3-phosphate + L-glutamine = pyridoxal 5'-phosphate + L-glutamate + phosphate + 3 H2O + H(+) [RHEA:31507]
  L-glutamine + H2O = L-glutamate + NH4(+) [RHEA:15889]
  Evidence for the pathway: by sequence model

Pathway: pyridoxal 5'-phosphate biosynthesis (cofactor biosynthesis) in Bifidobacterium adolescentis (strain ATCC 15703 / DSM 20083 / NCTC 11814 / E194a).
